Chronic innate immune activation of TBK1 suppresses mTORC1 activity and dysregulates cellular metabolism
Chronic innate immune activation of TBK1 suppresses mTORC1 activity and dysregulates cellular metabolism. Maroof Hasan, et al. Proc Natl Acad Sci U S A. 2017 Jan 24;114(4):746-751. PMC5278463, Fig. 7

A model. Trex1−/− leads to chronic activation of the STING–TBK1–IRF3 signaling pathway, leading to inflammation through IRF3 and mTORC1 inhibition by TBK1. Reduced mTORC1 activity causes metabolic dysregulation, including reduced mitochondrial respiration and increased glycolysis and fat metabolism.

Text mining of the figure suggests these Homo sapiens genes: TREX1, MICE, IRF3, TFEB
